Melatonin degradation pathway in dibucaine-untreated (A) and dibucaine-treated (B) zoea larvae
Acute toxicity of local anesthetics used for humans and other animals in the larvae of marine crustacean, red-clawed crab Chiromantes
haematocheir. Atsushi NISHIKAWA, et al. J Vet Med Sci. 2025 Sep 11;87(11). PMC12604965, F6

Melatonin degradation pathway in dibucaine-untreated (A) and dibucaine-treated (B) zoea larvae. The melatonin degradation pathway was examined by Ingenuity® pathway analysis (Qiagen GmbH, Hilden, Germany). Dibucaine increased the activities of unspecific monooxygenase, glucuronosyltransferase, and aryl-sulfotransferase and potentially induced melatonin degradation
